Published model iSS724: Cholesterol degradation
Organism: an organism that the file does not name
1 reaction.
The model file names no subsystems; reactions are grouped by the subsystem or pathway that their identifiers have in BiGG, VMH, KEGG or MetaCyc, so a group may be only a fragment of its pathway.

1. MNXR19104 (CHOL1)
   PMVL + ATP C10H12N5O13P3 → ADP + PPMVL  (cytoplasm)